Organism: Escherichia coli K-12 MG1655
Source: RegulonDB 14.5
Location: 3772281-3776159, forward strand
Promoter sequences: the transcription start is the capital letter

Genes in order:
1. mtlA (b3599): mannitol-specific PTS enzyme IICBA component
2. mtlD (b3600): mannitol-1-phosphate 5-dehydrogenase
3. mtlR (b3601): transcriptional repressor MtlR

Transcription units:
- mtlA, mtlD, mtlR, from promoter mtlAp (sigma70), start -93 from mtlA, sequence tgatatcacacaaaaggccgtcgactggacagttaaccgattcagtgccagatttcgcagTatctacaaggtccggctacc; activated by CRP-cyclic-AMP, Cra-β-D-fructofuranose 1-phosphate; repressed by Fis, Cra; ends at a mapped terminator. Strong evidence, PMID 6309813, 8300537, 7551052, 19840941, 31558743.

Operon: mtlADR
